Paper: PMC7604625
Pathway figure: Glycolysis regulates Hedgehog signalling via the plasma membrane potential
